ModelSEED model template for Gram-negative bacteria, version 7. Each reaction is followed by the functional roles that bring it into a model.

H2O + L-Glutamine => NH3 + L-Glutamate (rxn00189; conditional)
  requires: Glutamine amidotransferase chain of NAD synthetase AND Carbamoyl-phosphate synthase large chain B (EC 6.3.5.5) AND Carbamoyl-phosphate synthase small chain (EC 6.3.5.5) AND Carbamoyl-phosphate synthase large chain (EC 6.3.5.5) AND Glutaminase (EC 3.5.1.2)
L-Glutamate + H+ => CO2 + GABA (rxn00194; conditional)
  requires: Glutamate decarboxylase, mammalian 65 kDa isoform (EC 4.1.1.15) OR Glutamate decarboxylase (EC 4.1.1.15) OR Glutamate decarboxylase, eukaryotic type (EC 4.1.1.15)
2-Oxoglutarate + GABA <=> L-Glutamate + 4-Oxobutanoate (rxn01204; conditional)
  requires: Gamma-aminobutyrate:alpha-ketoglutarate aminotransferase (EC 2.6.1.19)
H2O + NAD + 4-Oxobutanoate => NADH + Succinate + 2 H+ (rxn00508; conditional)
  requires: Succinate-semialdehyde dehydrogenase [NAD] (EC 1.2.1.24)
H2O + 2-Oxosuccinamate <=> NH3 + Oxaloacetate (rxn00254; conditional)
Oxaloacetate + L-Alanine <=> Pyruvate + L-Aspartate (rxn00282; conditional)
2-Oxoglutarate + L-Aspartate <=> L-Glutamate + Oxaloacetate (rxn00260; conditional)
  requires: Aspartate aminotransferase (EC 2.6.1.1) OR Biosynthetic Aromatic amino acid aminotransferase alpha (EC 2.6.1.57) OR Biosynthetic Aromatic amino acid aminotransferase beta (EC 2.6.1.57) OR Aspartate aminotransferase (AspB-4) (EC 2.6.1.1) OR Aspartate aminotransferase (AspB-44) (EC 2.6.1.1)
2-Oxoglutarate + L-Alanine <=> Pyruvate + L-Glutamate (rxn00191; conditional)
  requires: Glutamate-pyruvate aminotransferase (EC 2.6.1.2) OR Glutamate-pyruvate aminotransferase AlaC (EC 2.6.1.2) OR alanine transaminase (EC 2.6.1.2)
Pyruvate + L-Glutamine <=> L-Alanine + 2-Oxoglutaramate (rxn00415; conditional)
H2O + 2-Oxoglutaramate <=> NH3 + 2-Oxoglutarate (rxn00200; conditional)
H2O + 2 H+ + N-Carbamoyl-L-aspartate => CO2 + NH3 + L-Aspartate (rxn00341; conditional)
H2O + O2 + L-Aspartate => NH3 + H2O2 + Oxaloacetate (rxn00262; conditional)
  requires: L-aspartate oxidase (EC 1.4.3.16) OR L-amino-acid oxidase (EC 1.4.3.2)
2 H2O + NAD + 1-Pyrroline-5-carboxylate <=> NADH + L-Glutamate + H+ (rxn00503; conditional)
H2O + ATP + L-Aspartate + L-Glutamine => PPi + AMP + L-Glutamate + 2 H+ + L-Asparagine (rxn00416; conditional)
  requires: Asparagine synthetase [glutamine-hydrolyzing] (EC 6.3.5.4) OR Asparagine synthetase [glutamine-hydrolyzing] (EC 6.3.5.4) YisO OR Asparagine synthetase [glutamine-hydrolyzing] (EC 6.3.5.4) AsnB OR Asparagine synthetase [glutamine-hydrolyzing] (EC 6.3.5.4) AsnH
H2O + L-Asparagine => NH3 + L-Aspartate (rxn00342; conditional)
  requires: L-asparaginase (EC 3.5.1.1) OR L-asparaginase I, cytoplasmic (EC 3.5.1.1) OR L-glutaminase-L-asparaginase (EC 3.5.1.38)
L-Aspartate + H+ => CO2 + L-Alanine (rxn00279; conditional)
  requires: L-aspartate beta-decarboxylase (EC 4.1.1.12)
L-Alanine + Glyoxalate <=> Pyruvate + Glycine (rxn00272; conditional)
  requires: L-alanine:glyoxylate aminotransferase (EC 2.6.1.44)
H2O + NAD + L-Alanine <=> NADH + NH3 + Pyruvate + H+ (rxn00278; conditional)
  requires: Alanine dehydrogenase (EC 1.4.1.1)
2 H2O + NADP + 1-Pyrroline-5-carboxylate <=> NADPH + L-Glutamate + H+ (rxn00504; conditional)
  requires: Delta-1-pyrroline-5-carboxylate dehydrogenase (EC 1.2.1.88)
H2O + L-Glutamine + PRPP => PPi + L-Glutamate + H+ + 5-Phosphoribosylamine (rxn00790; conditional)
  requires: Amidophosphoribosyltransferase (EC 2.4.2.14)
H2O + O2 + D-Aspartate => NH3 + H2O2 + Oxaloacetate (rxn00263; conditional)
ATP + NH3 + L-Aspartate => PPi + AMP + 2 H+ + L-Asparagine (rxn00340; conditional)
  requires: Aspartate--ammonia ligase (EC 6.3.1.1)
Acetyl-CoA + L-Aspartate => CoA + H+ + N-Acetyl-L-aspartate (rxn00344; conditional)
H2O + N-Acetyl-L-aspartate <=> Acetate + L-Aspartate (rxn00345; conditional)
  requires: Probable aspartoacylase (EC 3.5.1.15) OR aspartoacylase (EC 3.5.1.15)
L-Aspartate <=> NH3 + Fumarate (rxn00347; conditional)
  requires: Aspartate ammonia-lyase (EC 4.3.1.1)
Adenylosuccinate <=> AMP + Fumarate (rxn00800; conditional)
  requires: Adenylosuccinate lyase (EC 4.3.2.2) OR SAICAR lyase (EC 4.3.2.2)
L-Argininosuccinate <=> L-Arginine + Fumarate (rxn00802; conditional)
  requires: Argininosuccinate lyase (EC 4.3.2.1)
L-Aspartate <=> D-Aspartate (rxn00348; conditional)
  requires: Aspartate racemase (EC 5.1.1.13)
H2O + NADP + 4-Oxobutanoate => NADPH + Succinate + 2 H+ (rxn00509; conditional)
  requires: Succinate-semialdehyde dehydrogenase [NADP+] (EC 1.2.1.16)
GTP + L-Aspartate + IMP => Phosphate + GDP + 2 H+ + Adenylosuccinate (rxn00838; conditional)
  requires: Adenylosuccinate synthetase (EC 6.3.4.4)
ATP + L-Aspartate + Citrulline => PPi + AMP + 2 H+ + L-Argininosuccinate (rxn01434; conditional)
  requires: Argininosuccinate synthase (EC 6.3.4.5)

The pathway above is Alanine, aspartate and glutamate metabolism.